Curated chemical-gene interactions, Comparative Toxicogenomics Database
Organism: organism not stated

The compound results in decreased activity of:
- MTOR (PMID 19549709)

The compound results in decreased activity of protein:
- MTOR (PMID 16951235)

Compound: Everolimus (MeSH D000068338)
